Pathway figure: Molecular Mechanisms for High Hydrostatic Pressure-Induced Wing Mutagenesis in Drosophila melanogaster
Paper: Molecular Mechanisms for High Hydrostatic Pressure-Induced Wing Mutagenesis in Drosophila melanogaster. Hua Wang, et al. Sci Rep. 2015;5:14965. PMC4597337, F5
Automatic matches of the figure's words to Homo sapiens gene names (unchecked): ILK, NUMB, HP, NEDD4, AN

Caption: HHP stress induces 285 differentially expressed genes in the mutants. Among them, 6 genes, including sca, hth, osa, dad, ilk, and stck have a direct relationship with wing development. In addition, Numb, tom, sca, bun, and nedd4 genes have an indirectly role in D. melanogaster wing development through Notch signaling pathways. The sca gene is common to both. The Notch signaling pathway also affects D. melanogaster wing phenotype via the vg target gene, and HHP stress induces two point mutations in the vg gene. The two mutations are synonymous mutations. Furthermore, the four bases deletion in the exon 1 of vg gene resulting in the change of reading frame and the consequent failure to generate functional protein. An insertion sequence between the second and third exon of vg indirectly affect the function of protein. The coordinated interaction of these abnormal genes is crucial for the wing mutagenesis induced by HHP treatment in D. melanogaster.
